Reaction: L-2-AMINO-ACID (MNXM527701) + 5-oxo-L-proline (MNXM722719) = 5-L-GLUTAMYL-L-AMINO-ACID (MNXM730666)
Not balanced or not checked.
Compounds:
- L-2-AMINO-ACID (MNXM527701; seedM:cpd27344), C2H4NO2*, charge 0, SMILES [*][C@H]([NH3+])C(=O)[O-]
- 5-oxo-L-proline (MNXM722719; chebi:58402), C5H6NO3, charge -1, SMILES O=C1CC[C@@H](C(=O)[O-])N1
- 5-L-GLUTAMYL-L-AMINO-ACID (MNXM730666; seedM:cpd22139), C7H10N2O5*, charge -1, SMILES [*][C@H](NC(=O)CC[C@H]([NH3+])C(=O)[O-])C(=O)[O-]

The same reaction in each source database:
- ModelSEED: 5-L-GLUTAMYL-L-AMINO-ACID = 5-Oxoproline + L-2-AMINO-ACID

Names: gamma-L-glutamylcyclotransferase; (5-L-glutamyl)-L-amino-acid 5-glutamyltransferase (cyclizing); (gamma-L-glutamyl)-L-amino-acid gamma-glutamyltransferase (cyclizing); GAMMA-GLUTAMYLCYCLOTRANSFERASE-RXN.c; L-glutamic cyclase; gamma-glutamyl-amino acid cyclotransferase; gamma-glutamylcyclotransferase
EC numbers: 2.3.2.4 (Transferred entry: 4.3.2.9)
Source identifiers: ModelSEED rxn19757
MetaNetX MNXR175462
